Automatic matches of the figure's words to Homo sapiens gene names (unchecked): FAS, CPT2, CLYBL

Caption: Changes in the genes and processes related to mitochondrial metabolism in RAW264.7 and TGEM cells treated with KLA. The up or down arrows indicate whether the gene (or most of the genes in the case of a pathway) is upregulated or downregulated commonly in both cells. For the genes showing different/unique regulation in the two cell types, the gene is enclosed in an ellipsoid and upregulation (red) or downregulation (green) is indicated in two circles (left circle, RAW264.7 cells; right circle, TGEM cells). Based on a diagram by Yihua Zhao.
Paper: Analysis of inflammatory and lipid metabolic networks across RAW264.7 and thioglycolate-elicited macrophages. Mano R. Maurya, et al. J Lipid Res. 2013 Sep;54(9):2525-2542. PMC3735949, F6
Pathway figure: Changes in the genes and processes related to mitochondrial metabolism in RAW264.7 and TGEM cells treated with KLA
